MNXR183111: reaction in the MetaNetX namespace

Reaction: UDP-N-acetyl-alpha-D-galactosamine (MNXM1100890) + Type IIIH glycolipid (MNXM728049) = UDP (MNXM1102128) + Type IIIA glycolipid (MNXM735712)
Not balanced or not checked.
Compounds:
- UDP-N-acetyl-alpha-D-galactosamine (MNXM1100890; chebi:67138), C17H25N3O17P2, charge -2, SMILES CC(=O)N[C@H]1[C@@H](OP(=O)([O-])OP(=O)([O-])OC[C@H]2O[C@@H](N3C=CC(=O)NC3=O)[C@H](O)[C@@H]2O)O[C@H](CO)[C@H](O)[C@@H]1O
- Type IIIH glycolipid (MNXM728049; seedM:cpd21546)
- UDP (MNXM1102128; chebi:58223), C9H11N2O12P2, charge -3, SMILES O=C1C=CN([C@@H]2O[C@H](COP(=O)([O-])OP(=O)([O-])[O-])[C@@H](O)[C@H]2O)C(=O)N1
- Type IIIA glycolipid (MNXM735712; seedM:cpd21547)

The same reaction in each source database:
- ModelSEED rxn39647: UDP-N-acetyl-D-galactosamine + Type IIIH glycolipid = UDP + Type IIIA glycolipid
